Glycogen biosynthesis in Trichodesmium erythraeum (strain IMS101)

Class: Glycan biosynthesis

Member: Glycogen synthase, gene glgA (Tery_2147), UniProt Q113E3, EC 2.4.1.21
  [(1->4)-alpha-D-glucosyl](n) + ADP-alpha-D-glucose = [(1->4)-alpha-D-glucosyl](n+1) + ADP + H(+) [RHEA:18189]
  Evidence for the pathway: by sequence model
Member: 1,4-alpha-glucan branching enzyme GlgB, gene glgB (Tery_1837), UniProt Q114I1, EC 2.4.1.18
  Transfers a segment of a (1->4)-alpha-D-glucan chain to a primary hydroxy group in a similar glucan chain.
  Evidence for the pathway: by sequence model
